Causal activity model. Organism: Danio rerio.

1. activity of ZDB-SNORNAG-201111-1 [PMID 32359472]
   is causally upstream of or within ribosomal small subunit biogenesis [PMID 32359472]

Gene products: ZDB-SNORNAG-201111-1

Model: enabled by snord118a Drer